Type: synthetic organic

Targets:
H4 receptor [Hrh4] (antagonist; pIC50 6.5; mouse; PMID 29579390)
H4 receptor [HRH4] (antagonist, selective; pIC50 7.6; human; PMID 29579390)

Ligand: H4 antagonist 48